Oxygen
Cricetulus griseus, Comparative Toxicogenomics Database, MeSH D010100

Oxygen results in increased degradation of protein:
- HIF1A (PMID 15967517)

Oxygen deficiency results in increased expression of mRNA:
- HMOX1 (PMID 11356853)

Interactions in context:
- cobaltous chloride inhibits the reaction [Oxygen results in increased degradation of HIF1A protein] (PMID 15967517)
